Subunit: MAPK10
Organism: Homo sapiens

Complexes listed under this subunit:
- SH3BP5 x2, MAPK10 x2 [PDB; PDB:4h3b]
- MAPK10 x2 [PDB; PDB:4x21, PDB:6eq9, PDB:2r9s, PDB:3v6r, PDB:8bzp, PDB:6emh, PDB:3v6s]